Organism: Bacillus cereus ATCC 14579
Source: RegPrecise 3
Regulator type: RNA regulatory element
Size: 7 genes in 5 operons
Method: comparative genomics reconstruction; positions are relative to the first gene's start codon

Regulated operons:
Operon thrS
  Element: TTGAAATGTCATGAT... at -274 (score 103.1)
  thrS (BC4576): Threonyl-tRNA synthetase (EC 6.1.1.3)
Operon thrZ
  Element: AATAAGCGAAGAAAA... at -265 (score 100.3)
  thrZ (BC2322): Threonyl-tRNA synthetase (EC 6.1.1.3)
Operon ykbA
  Element: TCAAGAAGTGATGAT... at -303 (score 104.9)
  ykbA (BC5013): Amino acid transporter
Operon brnQ
  Element: TATAAAAGTAATGAT... at -372 (score 95.2)
  brnQ (BC4550): Threonine transporter
Operon hom-thrC-thrB
  Element: AAAAAGTAATGATAA... at -385 (score 114.6)
  hom (BC1964): Homoserine dehydrogenase (EC 1.1.1.3)
  thrC (BC1965): Threonine synthase (EC 4.2.3.1)
  thrB (BC1966): Homoserine kinase (EC 2.7.1.39)

Regulon: T-box(Thr) regulon
Biological process: Amino acid metabolism
Effector: Thr-tRNA
Regulator family: RF00230
Regulog: T-box(Thr) - Bacillales
